# GCN4 regulon (part 13 of 13)

Organism: Saccharomyces cerevisiae S288c
Source: YEASTRACT+
Targets: 6617 genes: 1210 with DNA binding evidence, 6584 with expression evidence, 1177 with both
Sign: positive means that the factor raises the gene's expression

PAC2, TMA20, SEC3, NTF2, PRE1, HEM14, RPN3, SRB4, GCD11, SMB1, YPT31, FIR1, PHM8, KRE29, MXR1, ACA1, TPA1, JHD1, RPL34A, THO1, VHR2, RNR1, TDA2, ALD5, RPS24A,
YOS1, PTP3, MRX1, SER3, SBH1, PTC2, TRP2, IES5, TSC11, AIM11, PUP3, RPS8B, MAM1, KAP123, SWI4, LSM4, TMN3, RPL23B, SHO1, YCK3, NSA2, SAK1, RPS26B, GLC7, YER134C,
YER135C, GDI1, YER137C, MAG1, DDI1, UBP5, FTR1, MYG1, COG3, BUR6, BCK2, CCA1, RAD3, BRR2, RAD24, TMT1, ECM32, BMH1, DMC1, TOG1, PUG1, DDI3, AGP3, AQY3, DAK2,
RGD2, FMP32, MOB2, RPL22B, MIL1, CAF16, BUD27, SMX2, IES1, SMC1, DEG1, LOC1, NIC96, YPI1, RPN11, SAD1, YFR006W, GCN20, UBP6, IOC3, ROG3, LSB3, ECO1, CDC14, MET10,
SMC2, RPL2A, RSC8, OSW7, ERJ5, KEG1, IRC6, MRX20, CNN1, PRE4, RET2, RPN12, IRC7, HXK2, RAI1, RTF1, TAD1, KAP114, DOC1, CSE1, MTO1, YGL235W, TAN1, EMC4, OST5,
MTC3, VRG4, SDT1, COG1, BOL2, CLG1, SKI8, VAM7, NCS6, YPT32, MIG2, SPT16, ARO8, MCM6, EMP24, YIP4, GCN1, HOS2, RPS26A, MND1, ATG1, TOS3, MPT5, YGL176C, BUD13,
ROK1, SUA5, YRB30, RCK1, ARI1, CDC43, NUT1, YGL149W, RPL9A, TIP20, ROG1, MRF1, SEC27, RPL1B, SNT2, CEG1, RPS2, COQ8, YGL114W, SLD3, NSA1, YGL108C, MLC1, ARC1, RPL28,
LSG1, SRM1, PAN2, SPC105, LIF1, MF(ALPHA)2, MMS2, LCL3, YGL081W, DBP3, RPL7A, HSF1, AFT1, RPB9, NPY1, SGF73, ALG2, PUS2, DUO1, TIF4632, RPT6, ALG13, RNA15, DST1, MIG1,
RPL24A, RPL30, CGR1, SCW11, CWH41, TRP5, PGD1, PIB2, STT3, ALK1, GET1, CKB1, ATE1, KAP122, SCL1, LEU1, EFM5, PEX31, TFG2, NMA2, SNU71, EAT1, VMA7, RPS25A, ACB1,
KSS1, NQM1, TFC4, UFD1, RSC1, SPT4, VHT1, ENV11, UPF3, SMD1, PRP38, MRPL25, PAC10, YGR079W, TWF1, SLX9, TOM20, GCD2, MRP13, RPL11B, NNF2, UTP22, PRP31, DBF2, DRN1,
VAS1, ASK10, ESP1, PCP1, NOP7, SRB5, VMA21, DAM1, SPT6, RPS23A, NUP57, UTP8, SYF2, CAF130, PRE9, CBF2, THI4, ENP2, RPL24B, CCM1, RSR1, YGR153W, GTO1, CYS4, MTR3,
RTS3, GTR2, YGR164W, TRS65, CLC1, PUS6, PSD2, YIP1, RBG2, OKP1, RNR4, TYS1, TFG1, HGH1, CRH1, SKI6, PMT6, CIR1, TRX2, SLI1, RTA1, RPS0A, RSM27, GPI1, TOS2,
PET54, HSV2, DIE2, SMI1, PHO81, SDA1, GCN5, PUP2, ENO1, RAD2, APL6, SAY1, SLH1, YGR273C, TAF1, RTT102, RNH70, CAB4, CWC22, UPA1, ZUO1, BIO2, YHL042W, ARN1, CBP2,
SBP1, RPL8A, GOS1, ECM29, OCA5, RIM4, APM2, MCO14, YHL017W, RPS20, OTU2, YHL012W, ETP1, YAP3, SHU1, HSE1, TCD1, RPL27A, DIA4, VPS29, ARD1, SPO13, ARG4, DED81, YHR020W,
RPS27B, MYO1, MAS2, THR1, VMA16, RPN1, YHI9, SLT2, PIH1, BRL1, RRF1, VMA10, BCD1, SRB2, NCP1, INM1, CPR2, VMA22, GIC1, RPP1, PAN5, RRP3, SSF1, DYS1, RRP4,
TRM5, NOP10, OSH3, PTC7, NMD2, IRE1, SAE3, STE12, NAM8, RPF1, GAR1, YNG2, HXT4, HXT1, GEP4, BIG1, CTM1, UBA4, ORC6, SET1, MSH1, YHS7, FUR1, ARP1, NSG1,
WSS1, YHR138C, YHR140W, RPL42B, RPC10, DCD1, IMP3, SKG6, SPO12, RTT107, LAM1, SOL3, DNA2, PRP8, THP2, SPC97, YHR173C, ENO2, OYE2, GND1, IKI1, LNP1, EGD2, UTP9, RPN10,
PPX1, RPS4B, BAT1, CRG1, YIL165C, NIT1, BNR1, ESL1, MCM10, MLP2, RPL40A, CCT2, AXL2, REV7, TPM2, FLX1, RPL16A, MET18, RRT14, SIM1, POG1, QDR2, HIS5, NUP159, COX5B,
PFK26, SHQ1, XBP1, FMC1, BMT5, LYS12, RSM25, YIL092W, UTP25, KTR7, SDS3, AIR1, THS1, SEC28, RPN2, SER33, SPO22, HOP1, PCI8, RPS24B, SEC6, YIL067C, YRB2, ARC15, SNP1,
RPL34B, NEO1, PKP1, APQ12, TED1, NOT3, CKA1, CAP2, SSM4, EMC5, RPB3, HIS6, FAF1, RPL2B, VID28, SNL1, YIL014C-A, TIR3, DOT5, URM1, BET1, CFD1, INP51, YIL001W, DJP1,
IST3, PRI1, MSL1, DSN1, MET28, DAL81, INA22, MND2, YVH1, LYS1, YIR042C, HXT9, YJL218W, REE1, IMA5, HXT8, YJL213W, CBP1, NUC1, LAA1, NCE101, RCY1, PRP21, ECM25, ACO2,
MBB1, UBP12, CDC6, YJL193W, SOP4, RPS14B, RPS22A, RPL39, SWE1, GON7, MNN11, RBH1, ATP12, PFD1, RPL17B, RFA3, TOH1, SET2, HAL5, JJJ2, HSP150, FAR1, VPS35, RPB4, RPS21B,
MRS3, TRK1, SPT10, NIT2, GCD14, LSM1, MTC1, ALB1, YJL118W, NCA3, CCT7, PRM10, YJL107C, PAM16, GSH1, CHS6, SAP185, BCK1, APS3, CCT3, MAD3, NOP9, CCT8, CTK2, SYS1,
COX16, OST1, PRE3, MPP10, MRX12, APL1, POL31, SUI2, TDH2, MET3, SPC1, TMA22, YJR015W, ILV3, LSM8, MDE1, GEA1, CPR7, GEF1, URB2, NUP85, POL32, VPS55, ANB1, HIT1,
APS2, MNN14, NTA1, RPA12, CCT5, YAE1, RFC2, HAM1, LIA1, NPA3, EAF6, ACF4, YJR084W, TMH11, EMC2, BIR1, JSN1, BUD4, FIP1, IME1, RPL43B, YMR1, PXP2, ILM1, RPS5,
YJR124C, MNS1, SGM1, MCM22, TTI2, MET5, IML1, HOM6, HIR3, IPA1, YJR142W, PMT4, MGM101, RPS4A, PGU1, YJR154W, AAD10, SOR1, COS9, URA1, YRA2, DOA1, SAC1, TRP3, UBA1,
STE6, CBT1, ADD66, LOS1, EAP1, YKT6, MIA40, MST1, CNB1, MTR2, RPL17A, TPO5, SNU114, EBP2, TPK3, MCD4, PIR1, PIR3, YKL162C, KDX1, ELF1, RCN1, RPS27A, RSM22, SRP102,
GPM1, DBR1, RPT1, RPC25, LTV1, CTK1, APL2, RMA1, SHE2, MYO3, PMU1, YPK1, RRN3, SRP21, OAC1, VPH2, SBA1, PRR1, APN1, RAD27, KTI12, SLD2, AAT1, SEG2, GFA1,
APE1, HSL1, UTP11, BUD2, MIF2, SRX1, VMA5, SMY1, DHR2, AAN1, MUD2, LHS1, STB6, OSI1, FBA1, TOA2, NUP120, DEF1, ELM1, ANR2, DCW1, VPS24, NFU1, PTM1, TTI1,
TFA1, PAN3, URA6, SKA1, MAK11, MFI2, SWD2, HCS1, PUT3, URB1, ARC19, PRP40, CCE1, CAP1, SFT1, RPL14A, MET14, OSH6, ECM9, TOF2, PRY2, VPS51, NTR2, RQT4, DBP7,
RPC37, GCN3, BCH2, SAP190, GMH1, DID2, CAF4, SPC34, YKR041W, SHB17, UIP5, MRS4, RPS21A, UTP30, KTR2, LAS1, OAF3, BET3, MET1, YKR075C, ECM4, MSA2, VPS501, TRZ1, RPF2,
NUP133, DAD2, HBS1, PRP16, OMA1, TVP38, PXL1, SRL3, RPL40B, MLP1, SKG1, GTT2, JLP1, YLL053C, AQY2, FRE6, RNP1, RPL8B, ATG10, PRP19, GRC3, RIX7, IRC19, GPI13, RRT7,
DPS1, SOF1, DRS1, LMO1, ORC3, RTT109, NOC3, CMS1, NSE1, PAM18, RLP24, TEN1, LOT6, MEU1, YEH2, IRC25, SDO1, SNF7, SED5, RPL15A, YLR031W, RSC58, SMF3, RIC1, TRX1,
PDC1, STU2, FRE8, RPS0B, FCF2, IES3, MNL2, REX2, FRS1, RPL22A, SPC3, PET309, FYV7, RPL10, EMP70, RAX2, ARP6, SMC4, GAA1, ALT1, XDJ1, SUL2, IOC2, KIN2, ICT1,
CDC45, LCL2, SEN2, REA1, REX3, YLR108C, HOG1, CFT2, CLF1, YPS1, YPS3, YLR126C, PDC5, TIS11, SLS1, DPH6, RMP1, SPE4, SMD3, STM1, RPS31, APS1, VTA1, SWI6, RPL37A,
EMG1, MDL1, HCR1, NCW2, NMT1, PWP1, NOP56, PBA1, YKE2, SEC13, PNP1, CLB4, TUB4, FRE1, CDC123, RSA3, YLR225C, BUR2, TOP3, YLR236C, FAR10, CSC1, GPN3, SSP120, VPS63,
YPT6, RED1, RPS28B, CMG1, YCS4, PIG1, MCM5, SMD2, DBP9, YSH1, NNT1, RPS30A, MEC3, GUF1, SEC72, YLR297W, EXG1, HRI1, YLR302C, MET17, IMH1, CDC25, CDC3, TAD3, EST2,
BUD6, SFH1, JIP3, MID2, RPS25B, SGD1, VRP1, RPP0, RPL26A, CIS1, ILV5, NMD4, YLR363W-A, GRX8, MDM30, SSQ1, ARC18, ELO3, CTF3, SMC6, SWC7, REH1, RPS29A, CCW14, AFG2,
SKI2, DUS3, SFP1, DUS4, RPL31B, BLS1, UTP21, VIP1, PUN1, YLR415C, VPS36, CDC73, YLR419W, RPN13, SPP382, TUS1, CRN1, SEN1, ATG23, CNA1, TSR2, CAR2, LSM3, RPS1A, SIR3,
ECM7, RPL6B, FPR4, LEU3, YLR456W, YLR462W, YML131W, RSC9, PGA3, TUB3, GTR1, VAN1, TAF8, DAT1, CTK3, ZDS2, YML108W, PML39, URA5, SEC65, MDM1, NUP188, ARG81, TAF13, VPS9,
YML096W, RAD10, GIM5, UTP14, PRE8, YML082W, DUS1, BET5, FPR3, RPL6A, TCB3, COG8, POB3, ERV41, RPS1B, MFT1, PIF1, OGG1, SML1, IMD4, SPC2, YML053C, AIM32, RSE1, GSF2,
PRP39, RRN11, VPS71, YMD8, CGI121, RAD52, NDC1, YOX1, RPS18B, RPS17A, NSE5, APT1, UNG1, PPZ1, TAF11, TRM9, UBX2, MIN4, YAP1, YPT7, CDC5, MIX17, ANY1, HXT2, CLU1,
SEC59, BUD22, MSS1, MRPL3, CSI1, PEX12, TAP42, ARP9, CSM3, ERB1, STB2, STV1, FET3, SAM37, KAR5, UBX4, PDS5, SEC14, NPL6, AIP1, UTP15, YMR099C, MUB1, SRT1, MYO5,
EUC1, MED11, FOL3, ASC1, SPC24, ASI1, NCW1, DPI35, RRB1, JLP2, CIN4, SIP5, RPL13B, RPS16A, TIF34, NUP53, ATG16, DNF3, MSS11, EAR1, DDR48, MMT1, FPY1, SPT21, SSO2,
ADD37, SGS1, GYL1, RPL36A, ICY1, PFK2, YMR209C, SCJ1, TRS130, FSH2, UBP8, MRE11, MRPL44, TAF7, MTF1, RRP5, RPS10B, PEP5, RNA1, DFG5, RNT1, RPL20A, HOR7, TIF11, SAP30,
PRP24, TMA23, RRN9, ZDS1, RCE1, BUL1, FCP1, RIT1, YKU70, DSS1, HSH155, ABZ2, HAS1, JNM1, ATM1, SCW10, FKS3, GAS1, PSE1, NIP1, UPA2, ELP6, PRE5, YMR315W, DIA1,
YMR316C-A, ADH6, DDI2, AAD14, RPD3, EGT2, FIG4, ABH1, PHA2, DAL82, RFA2, KRI1, MRPS18, RPS19B, TOS6, CLA4, MON2, PUS4, PCL1, CAF40, CUS2, GOR1, TOF1, IST1, YIF1,
ORC5, LTO1, ATX1, SIP3, FOL1, GIS2, TEX1, MRPL17, NRD1, CRS1, SUI1, SIN4, YNL234W, BNI4, PDR16, URE2, JJJ1, CNM67, POP1, MGS1, PPN2, IES2, RRG9, VID27, MRX7,
MER1, SSB2, YNL208W, RIO2, RTT106, CHS1, KAR1, IPI3, PBR1, RHO5, RPS3, TDA7, NOP13, APC1, BNI5, YNL165W, IBD2, RIA1, YNL162W-A, RPL42A, IGO1, CUZ1, GIM3, INN1, RPC31,
PGA2, LSM7, YNL146W, AAH1, SRV2, EAF7, KRE33, TOM70, NCS2, RPC19, NOP15, YNL108C, YAF9, INP52, POL1, RPS7B, APP1, YPT53, TOP2, SNN1, END3, SAL1, PMS1, TPM1, IMP4,
RPL16B, AQR1, GCD10, NOP2, ARP5, MSG5, SNI445, ALG11, YIP3, COG6, BDP1, GPI15, BCL1, HHT2, HHF2, KTR5, CRZ1, PUB1, YNL011C, PYP1, ASI3, HRB1, PET8, RPC34, LRO1,
PRP2, PHO91, SMM1, ATP23, YNR021W, MPP6, SEC12, BUD17, ZNG1, ALG12, PPG1, ABZ1, SOL1, EGO4, ARC35, DBP6, MRX15, AGA1, YNR048W, MSO1, LYS9, BRE5, POP2, ESF2, BIO5,
BIO4, BIO3, MNT4, PUL3, YNR065C, YNR066C, DSE4, YOL160W, CSS3, ENB1, HXT11, FRE7, GRE2, DCP1, SPT20, PSF3, CTR9, NOP8, RRP40, PPM2, CDC33, BSC6, PFK27, MED7, HRT1,
YOL131W, VPS68, RPL25, TRM13, TRM11, HRP1, RPS19A, RPL18A, MCH4, YOL118C, PAP2, MSB4, WSC3, NDJ1, TPT1, SDD3, WRS1, HMI1, RFC4, TRM10, YPQ1, SPO21, MSH2, DUF1, MHF1,
ADH1, REX4, YOL075C, SDH5, NBA1, NUF2, HST1, RTG1, RIB2, INP54, MET22, CRT10, APM4, PRS5, YOL057W, GPM3, THI20, GAL11, RRT8, PSK2, NTG2, RPS15, RPP2A, PRE6, SMC5,
SIL1, GAS5, YOL029C, YAP7, MIM1, TSR4, DIS3, TOS7, TLG2, CMK2, YOL014W, RCL1, MDM12, COQ10, CSI2, RPB11, UTP23, TSR3, ERP4, EXO1, PEP12, IRC23, DBP5, STD1, RAT1,
NOB1, ASE1, LPL1, SLD7, CKA2, YOR062C, RPL3, ALG8, VPS5, VAM10, SGO1, CDC21, ATX2, DIA2, OST3, YVC1, VPS21, TMA46, ARF3, RKI1, RPS7A, INP53, TFC7, YOR111W, CEX1,
AZF1, TRS33, RPO31, RPT5, RIO1, PFY1, LEO1, IAH1, RGA1, SIA1, THI80, ELG1, PNO1, RPB2, PDR5, ISN1, NFI1, PUP1, SME1, GET4, SWT1, RPS28A, MED4, LAS17, RPS30B,
TOA1, LIP5, MCA1, BFR1, GEP3, RET1, PTP2, NPT1, RPB10, RUD3, RFC1, MCT1, RPB8, ISU2, WTM2, KIN4, RPL33B, ABP140, PUS7, SRL1, APC5, CLP1, TMA16, NAT5, SEC63,
RPT4, GCD1, RPN8, GPN2, YTM1, RIM20, CAF20, HEM4, RFM1, FSH3, PLP2, YOR283W, RRP36, YPK9, RPS10A, RRS1, TIM18, BUD7, BIL1, RRG7, SNU66, RPL20B, SFG1, PMT3, PRO2,
SCD5, MIP1, MRS2, TEA1, RPA43, RPA190, REV1, SNX3, PRE10, FIT2, YOR385W, FEX1, FEX2, KAR9, ACM1, DIM1, YPL264C, KEL3, YPL261C, APM1, THI21, CLN2, BBP1, HFI1, VIK1,
GYP5, RBD2, HUT1, SRP68, IQG1, ENV7, RVB2, CET1, ALG5, RPL1A, BMS1, YPL216W, PUS1, NIP7, SRP72, IPL1, RKM1, TYW1, RPL7B, APL5, DDC1, POS5, RTT10, CBC2, TRE1,
SPT14, OYE3, BEM4, CDC60, AIM44, TGS1, KIP2, RAD53, KES1, POC4, RPL33A, FRK1, MKK2, UME1, TAF14, TBF1, KAP120, SPC29, TFB2, MRP51, CAR1, GDE1, YPL108W, DPC25, FMP30,
ELP4, ATG21, MSY1, RPS6A, YPL088W, ELP3, SEC16, SEN54, MOT1, RPS9A, YPL080C, RPL21B, YPL077C, YTA6, MUK1, BTS1, HTC1, MFM1, PDR12, LCL1, KTR6, OAZ1, ARL3, MNN9, ELC1,
NOP4, MRX11, YPL039W, MET31, EGD1, YFS1, SUV3, RMI1, ULP1, TAF3, RET3, RQC2, CHL1, YPR003C, RPA135, RLF2, AGC1, HTS1, ARP7, TIF5, PUF2, RPL43A, MCM16, TAH18, NHP6A,
YPR053C, TFB4, BRR1, YMC1, ARO7, ISA2, HOS1, SPE3, MED1, NOT5, LTP1, GRS2, YPR084W, SRP54, YPR089W, RDS3, RPL11A, PRE2, YTH1, RPN7, RPC40, DBF20, MRD1, RRG8, HOB2,
MRI1, CLB2, SCD6, NAT3, RPS23B, TOM5, MSS18, CTF4, RRP9, KAR3, RRP15, NOC4, ASN1, KRE6, SGV1, TIF3, MET16, NUT2, JIP5, BSP1, YPR172W, VPS4, PRP4, HDA3, AOS1,
ATG13, PZF1, RPO26, MLC2, SKI3, HED1, HRA1, PEX22, FLC2, SPC72, ERV46, CDC19, RBG1, FUN12, MTW1, PRP45, SNC1, MYO4, SAW1, DRS2, MAK16, LTE1, CCR4, FUN30, NTG1,
SYN8, DEP1, CYS3, SWC3, MDM10, SPO7, ERP2, NUP60, ERP1, SWD1, RFA1, SEN34, KIN3, UIP3, SEA4, BRN1, RPL32, SCS22, BOI1, YBL081W, ATG8, ILS1, RPS8A, KTI11, YBL071C,
PRS4, UBP13, KIP1, SKT5, YEL1, IAI11, SHP1, TOD6, SAS3, SEC17, PSY4, PRE7, ERD2, APL3, YBL036C, POL12, STU1, HEK2, YBL028C, RPL19B, LSM2, NCL1, MCM2, PIM1, HAP3,
APN2, POP8, LAA2, HIR1, GPI18, RCR1, FLR1, HHF1, YBR013C, KAP104, YPK3, CDS1, RPL4A, CST26, RPS11B, YRO2, UBP14, TSC3, TRM7, YBR062C, BAP2, RDH54, PFF1, RPG1, SEC18,
SPT7, UBC4, MIS1, RPL19A, IST2, POL30, GWT1, TRL1, EXO70, SCP160, PSF2, ARG2, YJL070C, UTP18, DLS1, NUP82, BNA3, BIT61, IKS1, TIM54, IRC8, MTR4, CHM7, RTT101, NSP1,
NUP192, HCA4, BET4, MAD2, NFT1, YBR196C-A, YCL012C, YCR024C-B, EGO2, PCC1, SNR19, SNR17B, YEL076C, YEL076C-A, YER053C-A, YER175W-A, YER188C-A, SNR17A, YGR109W-B, YGR109W-A, LSO2, YGR240C-A, YIL082W-A, DPI8, LSO1,
YKL068W-A, LYS21, YLR264C-A, ERI1, YML100W-A, YMR242W-A, YMR315W-A, YNL277W-A, KSH1, YOL097W-A, YOL038C-A, YOR381W-A, LSR1, SPO24, YBL071C-B, MNC1, AAP1, SNR24, SNR32, SNR39, SNR52, SNR54, SNR58, SNR6, SNR65,
SNR7-L, SNR7-S, SUF17, SUF2, SUF4, SUP51, SUP53, SUS1, YNCF0011C, YNCO0029C, YNCP0007C, YNCG0021W, YNCG0023C, YNCJ0006W, YNCO0019W, YNCD0021C, YNCE0012W, YNCG0016C, YNCM0010W, YNCB0002W, YNCL0033C, YNCK0007W, YNCD0003W, YNCL0034W, YNCC0005W,
YNCG0031W, YNCG0032W, YNCM0033C, YNCB0007W, YNCN0004W, YNCN0010C, YNCH0015W, YNCP0016W, YNCG0018C, YNCG0037W, YNCH0002C, YNCD0022C, YNCG0042C, YNCK0010W, RNA170, RPR1, SCR1, MIN6, YEL009C-A, YER145C-A, MIN9, YLR146W-A, YPR145C-A, YPR170W-B, YNCL0039W,
YKL104W-A

RNA-seq analysis - TF GOF vs WT (indirect evidence; PMID 40745325). Strain CB. Condition: SC medium (0.67% yeast nitrogen base without amino acids, 2% glucose, appropriate amino acid dropout mix to maintain plasmid selection) at 30°C, 250 rpm, aerobic fermentation, starting from an initial OD600 of 0.1 and grown for 96 h in flask before harvest. Genes negatively regulated (2367):
PHO5, PBY1, RXT2, FES1, VID24, IML3, AIM3, CYC8, TKL2, TEF2, MUD1, CBP6, TPS1, OPY1, AGP2, HSL7, CKS1, MEC1, YBR138C, ATG42, IRA1, ADH5, MRPS9, RTC2, ARA1,
TBS1, APD1, ICS2, AMN1, POP7, SSE2, EHT1, FZO1, DTR1, YPC1, GDT1, KTR4, BEM1, KTR3, DUR12, NGR1, PYC2, YBR220C, PDB1, PCS60, TDP1, OM14, VHC1, PRP5, ERT1,
VVS1, YBR242W, SPO23, MRPS5, SHM1, YPT10, BIT2, HSM3, CHK1, PPS1, DPB3, SAF1, APE3, YBR287W, CTP1, VBA2, PHO89, MAL33, MAL31, MAL32, CHA1, FYV5, MIC10, PRD1, PBN1,
LRE1, APA1, KTA1, SPS22, YCL042W, GLK1, ATG22, SRO9, GFD2, GRX1, LSB5, AGP1, NFS1, SGF29, ILV6, STP22, YCP4, SAT4, RVS161, ADY2, ADP1, CWH43, SRD1, YCR022C, YCR023C,
SLM5, YCR025C, NPP1, SNT1, PHO87, BUD5, MATALPHA2, RRT12, IMG1, ARE1, TVS1, ATG15, CPR4, KIN82, OCA4, HMRA2, GIT1, YCR099C, EMA35, YCR102C, COS7, MPH2, THI13, ADY3, GYP7,
BRE4, PTP1, HO, HBT1, FMP45, GDH2, PRR2, RTN2, ACK1, YDL199C, ASF2, SEC31, SNF3, NUS1, YDL186W, VMA1, MRX19, INH1, PCL9, GID12, AIR2, DLD1, UGA3, UGX2, SFA1,
DHH1, STE7, ATG9, CRD1, STF1, YDL129W, YFH1, YDL114W, ATG20, PMT1, UBX3, RAM1, ASM4, LUC7, YDL086W, YDL085C-A, NDE2, MRK1, MDH3, IDP1, PEX19, YDL057W, PBP4, KNH1, STP4,
SIT4, NPC2, MRP10, SIR2, PRM7, BSC1, GPR1, MRX9, RTK1, DIA3, GPD1, GPM2, RPN4, OSH2, ERP3, APC11, PTC1, ATP16, NHP10, RMD1, NTH1, YRB1, RCR2, RAD57, MAF1,
SOK1, GAL3, YDR010C, SNQ2, KCS1, GCV1, DAS2, ATG31, REG1, RAD28, MIX14, PST2, MRH1, LYS14, ENA5, ENA2, ENA1, RSM10, HEM13, HEM12, CDC34, EMC10, AIM7, DOA4, FMP16,
PAA1, SNF11, TPS2, PET100, PDC2, STN1, SLU7, VTC5, ILT1, DNF2, GIS1, TVP15, STE5, TMS1, ARP10, ALT2, YDR114C, MRX14, MRPL1, INO2, YDR124W, ECM18, SWF1, MTC5, SAC6,
YDR131C, YCF1, PEX7, MKC7, KGD2, NUM1, CTH1, GIR2, ENT5, CPR1, RPA14, YDR157W, HOM2, HSP42, HMO1, RSM24, SDH4, ATC1, UPS3, SND1, MSS116, REF2, CAB5, CBS2, RAV2,
COQ4, MSC2, UME6, MSS4, AHA1, YDR215C, ADR1, RAD9, SPR28, MFB1, YDR222W, COX20, HEM1, RTN1, LYS4, SNU56, PEX5, MNN10, TRS23, VHS1, YDR249C, PAM1, CHL4, RMD5, CTA1,
HSP78, YDR262W, DIN7, AKR1, GLO2, DON1, PHM6, MRX10, DPP1, MGP12, INM2, NSE3, SSD1, MHR1, SUR2, ATP5, RSC3, HNT2, PFU1, GIC2, PIB1, RAD34, OMS1, MRPL35, TIM11,
SKP1, UBX5, HXT7, HXT6, MRP1, YPS7, YPQ2, TRR1, CNL1, GGA1, MOR1, PHO92, BCS1, ARH1, ATP17, SDH6, YRA1, COI1, ATO3, EFT2, CIN10, HPT1, URH1, MRP20, PDR15,
ADE8, SIZ1, DFM1, ARO80, SIP1, CAD1, APT2, ADA2, YHP1, PPN1, TSA2, GUK1, TOM1, MFA1, MRPL28, STP1, SPP41, PKH3, JIP4, YDR476C, SNF1, SNM1, PEX29, PHO8, KRE2,
PKH1, IZH1, RSM28, ITR1, SEC20, LCD1, PLM2, SAM2, LPP1, PSP1, GMC1, GNP1, SDH7, GRX2, EMI2, GRH1, EUG1, SPS1, AGE1, API2, RBA50, HLR1, QCR7, APA2, STL1,
PAD1, IRC4, YDR541C, YEL073C, DSF1, YEL067C, HPA3, AVT2, CAN1, SDD1, HAT2, AFG1, RML2, GLY1, IES6, GTA1, YEF1, CYC7, UTR4, RAD23, HYP2, MTC7, MCM3, SNU13, YEL025C,
RIP1, PXP1, MMS21, EAF5, GTT3, GLC3, MIT1, YEA6, VAB2, PMI40, YND1, YER010C, PRP22, FAA2, BIM1, AFG3, YAT2, CHO1, ZRG8, YER034W, EDC2, ARB1, HVG1, YER039C-A, GLN3,
YEN1, SAH1, ERG28, CAJ1, RSM18, PIC2, FCY2, PET117, PCL6, FCY22, CEM1, ICL1, RRT13, RGI1, ARG56, VTC1, YER076C, ICP55, YER079W, AIM9, GET2, YER084W, LDM1, AIM10, DOT6,
MET6, RAD51, SHC1, UBP9, AST2, SSA4, RTT105, BOI2, SPR6, SLX8, AVT6, SCS2, YER121W, DSE1, RSP5, COM2, COX15, SCC4, SPT15, PEA2, SPI1, UBP3, YER152C, OXA1, BEM2,
RAD4, GCG1, CHD1, PAB1, DNF1, PDA1, YER181C, FMP10, FAU1, YER186C, YER187W, YER188W, YFL067W, YFL064C, COS4, SNO3, THI5, ZNF1, YFL051C, ALR2, SWP82, EMP47, SEC53, LAM5, YFL040W,
ACT1, YPT1, TUB2, RPO41, RIM15, HAC1, AGX1, CAK1, GAT1, PAU5, YFL019C, LPD1, MDJ1, HSP12, HXT10, AUA1, CDC4, VTC2, YFH7, MIC19, CMK1, GSY1, IGD1, YFR018C, FAB1,
CSS2, PES4, RRT5, QCR6, PHO4, CDC26, SAP155, BNA6, KGD4, HXK1, COS12, YGL262W, PAU11, YGL260W, YPS5, YGL258W-A, VEL1, MNT2, ADH4, ZRT1, HFM1, RMR1, ADE57, SAP4, NIF3,
MDM34, KIP3, SIP2, CHC1, POX1, KEX1, YGL193C, IME4, COX13, CDC55, COX4, TPN1, STR3, XRN1, SPO74, CUP2, RAD54, SUT1, AIM14, AMS1, LYS5, PEX14, RRT6, YGL140C, FLC3,
ITC1, RSM23, CWC23, SCS3, YGL118C, CDC20, SNF4, VPS73, YGK1, USE1, TOS8, YGL088W, SCY1, MIY3, HNM1, PYC1, PKP2, RAD6, SDS23, OLE1, MST27, HEM2, YGL039W, OCH1, PNC1,
BIL2, PUF4, ERG4, PMA1, COG7, RPN14, CDH1, ERP6, ERG26, SWC4, PRP18, YGR016W, YGR017W, YGR018C, UGA1, THG1, YGR026W, MSP1, POP6, IMO32, GSC2, TIM21, RME1, TAM41, SCM4,
YGR050C, MCO32, MUP1, SPR3, ADE6, COX18, YGR067C, ROM1, PIL1, CTT1, TPC1, CLD1, YGR111W, SHY1, MEP1, YGR122W, VSB1, YGR126W, YGR127W, YGR130C, FHN1, LSB1, VPS62, BTN2, SKN1,
ECL1, NAT2, GPC1, CHO2, MRPS35, PEX35, CBP4, ERG1, ATF2, TIM13, QCR9, BUB1, HIP1, PDX1, XKS1, SNG1, YPP1, YGR201C, PCT1, YCH1, ADE3, TDA10, YGR210C, ZPR1, CRM1,
MRPL9, AMA1, BNS1, NAS6, YHB1, MIC26, SPG1, YAP1802, LSC2, CPD1, SOL4, MGA1, RIE1, NOP19, GND2, TNA1, YGR266W, FOL2, HUA1, YTA7, SCW4, PXR1, YOR1, ERV29, IMA1,
MAL13, MAL11, MAL12, GUT1, WSC4, RIM101, YHL026C, SNF6, SPO11, AIM17, OPI1, YHL008C, MRP4, OSH7, QCR10, LEU5, NEM1, TIM10, ERG11, SOD2, TDA3, YSC84, YSC83, ECM12, YHR022C,
DAP2, RRM3, ERC1, YHR033W, YHK8, FSH1, SMF2, COX6, CIC1, CUP1-1, YHR054C, CUP1-2, RSC30, ERG7, QNS1, YHR078W, LAM4, KSP1, SAM35, RTC3, HXT5, SFB3, TRA1, KIC1, SBE22,
GRE3, GGA2, DMA1, CIA2, EPT1, YHR125W, ECM14, IGO2, SPL2, ARO9, YHR139C-A, MRPL6, PEX28, SPO16, LIN1, TDA11, PEX18, YAP1801, CDC23, MTG2, DBP8, ATG7, ROF1, STB5, YHR180W,
SSP1, GPI16, PTH1, ERG9, MDM31, NVJ1, AIM18, SMN1, MNL1, SKN7, YHR213W, YHR214W, PHO12, IMD2, PAU14, IMA3, CSS1, SOA1, SUC2, POT1, AIM20, COA1, GUT2, SLN1, ATG32,
PAN6, TMA108, OM45, VHS2, CSM2, FKH1, ASG1, KGD1, QDR1, RPI1, RHO3, PRM5, POR2, SDP1, HOS4, SEC24, SLM1, DPH1, FYV10, YIL089W, AVT7, AIM19, YIL086C, CAB2, RCI37,
MAM33, RNR3, YIL060W, YIL059C, RGI2, VHR1, YIL055C, MMF1, PCL7, DFG10, SYG1, MET30, PIG2, CBR1, PRM2, CST6, BCY1, ULP2, IRR1, YKE4, TIM44, BAR1, YIL012W, EST3, NAS2,
EPS1, PAN1, VLD1, RPR2, YIR016W, YAP5, FLO11, YIR020C, DAL1, DAL4, DAL2, DAL3, MGA2, NRE1, IRC24, HYR1, GTT1, YPS6, IMA4, OPT1, PEX2, ATG36, SWI3, KRE9, CPS1,
ERG20, TPK1, YJL163C, FMP33, PIR5, SSY5, INO1, DAS1, RPA34, SMT1, IDS2, SFH5, ROQ1, YAK1, GLG2, LCB3, AIM23, URA2, RPE1, PHO86, ASF1, MDV1, GSM1, MEF2, LSB6,
MRPL49, MPS3, VTC4, CYR1, AVT1, SAG1, MHO1, CAL4, GPI14, ESS1, REC107, RAV1, PET191, MLO127, SSC1, TAH11, CYC1, OSM1, RAD7, CBF1, OPI3, MOG1, HOC1, CDC11, MIR1,
BNA2, YJR079W, AIM24, GRR1, SFC1, YJR096W, JJJ3, YJR098C, RSM26, URA8, SOD1, ADO1, ECM27, LIH1, ABM1, CPA2, NNF1, RSM7, YJR115W, TDA4, STE24, JHD2, ATP2, IBA57, VPS70,
RSF2, YJR128W, EFM3, STR2, XPT1, YJR146W, HMS2, BAT2, YJR149W, DAN1, DAN4, DAL5, THI11, MPH3, YKL222C, MCH2, FRE2, SRY1, MNN4, PTK1, PEX1, ACP1, DPH2, PXA2, FAT3,
SPE1, FAS1, PRS1, COY1, STE3, LST4, ZRT3, NNK1, KKQ8, APE2, NNR2, MCR1, SDH1, AVT3, MRP8, SDH3, TGL1, MRPL31, CMC1, RCI50, PGM1, DGR2, HAP4, YKL107W, YPF1,
MTC2, CWP2, CWP1, YJU3, MBR1, YKL091C, CAB3, MDH1, TEF4, PSG1, NUP100, MNR2, YKL063C, MSN4, TMA19, OAR1, MDM35, ASK1, SFK1, PRI2, MMO1, PHD1, SPC42, RGT1, AIM26,
UGP1, TUL1, IXR1, MAE1, TCD2, GPX1, SPT23, RAM2, ATP7, UFD4, MRT4, LAC1, BYE1, AUR1, MRP17, VPS1, PAP1, YKR005C, MRPL13, MEH1, RSC4, FOX2, YPT52, YKR015C, MIC60,
YKR018C, ALY1, YKR032W, DAL80, KAE1, GAP1, UTH1, PLN1, NAP1, FMP46, TRK2, YSR3, DYN1, RHO4, TRM2, GLG1, TFA2, PAM17, CCP1, GPT2, DRE2, SIS2, YKR073C, MTD1, TGL4,
SRP40, PTR2, ESL2, PCK1, BAS1, SIR1, VBA5, YCT1, FPS1, SDH2, VPS13, UBI4, YLL032C, FRA1, TPO1, ISA1, HSP104, SSA2, POM33, HIF1, SPA2, KNS1, COX19, BPT1, EMC6,
PUF3, YEH1, PSR1, COX17, MMM1, SPO75, SFI1, YLR001C, THI73, SSL1, IZH3, UBR2, AAT2, ADE16, PAU23, COX12, AFB1, NRS1, OSW2, SPT8, ERG3, SHM2, BMT6, RGR1, LAM6,
FMP25, GAL2, SRL2, CSF1, GEP5, GIS3, HRT3, CHA4, MIM2, ERG27, AVL9, TML25, SRN2, YLR122C, YLR125W, ZRT2, USB1, CKI1, RRN5, PUT1, ACF2, PEP3, GID11, YLR152C, ACS2,
RNH203, ASP3-1, YLR156W, ASP3-2, ASP3-3, YLR159W, ASP3-4, YLR161W, YLR162W, MAS1, SHH4, SEC10, UPS2, DPH5, TAG1, IDP2, YLR177W, TFS1, ATG26, UPS1, COQ9, MSS51, HMX1, ENT2, HRD3,
ATG38, CRR1, CPR6, COA4, MSC3, CCC1, ECM22, CDC42, BNA5, EST1, THI7, MAP1, ERF2, IRC20, RCK2, YEF3, CQD2, NDL1, YLR255C, HAP1, YLR257W, GSY2, HSP60, LCB5, TMA7,
NEJ1, PDR8, BOP2, YLR278C, PUT7, ECI1, CTS1, COQ11, GSP1, ATP14, YHC1, ECM38, ACO1, CDA1, CDA2, ATG39, CWC24, PEX30, YLR326W, TMA10, NMA1, REC102, CHS5, NUP2, SPO77,
GAS2, YLR345W, KAP95, DIC1, ORM2, NIT3, LUG1, TAL1, ADE13, DCR2, YLR365W, VID22, STP3, PSY3, FBP1, SEC61, CSR1, STE23, CST9, COX8, CTR3, INA1, URA4, DCK1, ECM30,
DIF1, MRPL4, GMC2, VMA6, HMG2, FMP27, PDP3, NBP1, GAB1, YLR460C, ERO1, COX14, MSC1, ERG13, PHO84, NDI1, YML119W, NGL3, NAB6, ATR1, COQ5, CAC2, CUE4, TSL1, RPM2,
UFO1, AIM33, ALO1, YML083C, ATP18, TDA9, WAR1, HMG1, SMA2, ORC1, CMP2, CYB2, GAL80, CAT2, AMD1, SRC1, RCF1, TSA1, YML6, ERG6, GIS4, TRM12, GLO1, AIM34, YMR007W,
PLB1, ADI1, ERG5, PEX9, STB4, MAC1, UBC7, YMR027W, FAR8, RSF1, EIS1, HOF1, MIH1, MSN2, ARA2, ARG80, MCM1, IOC4, AAC1, ARG7, RIM9, AEP1, AVO2, NAT4, MOT3,
TVP18, ABF2, IRC21, VPS20, CTF18, ISF1, YMR082C, ADH3, YMR084W, YMR085W, SEG1, YTA12, YMR090W, SNO1, ATP25, YMR103C, PGM2, SPG4, ILV2, HFD1, MGR3, SHH3, ADE17, YMR122C, SAS2,
POM152, REC114, GID8, RIM11, FDO1, NDE1, LDO45, SWP1, YIM1, YMR155W, TPP1, AIM36, MRPS8, CVM1, HLJ1, PAH1, CEP3, ALD3, ALD2, HOT1, PAI3, SIP18, ECM5, RGM1, RTP1,
HSC82, YMR187C, MRPS17, GCV2, SPG5, MRPL24, YMR196W, CIK1, ERG2, TOM40, YMR206W, HFA1, ERG12, MGL2, DML1, GAS3, SKY1, FUS2, TRI1, RNH1, BCH1, ZRC1, ADG3, FAA4, RKR1,
GAD1, YMR253C, YMR254C, GFD1, COX7, ROY1, TPS3, YMR262W, CUE1, YMR265C, RSN1, URA10, SCS7, PRM15, ATR2, CAT8, GPI12, PRC1, LIP1, YME2, ADH2, YMR320W, SNO4, ERR3, PAU19,
SNO2, THI12, PEX6, KRE1, VNX1, HXT14, ATP11, EMW1, YPT11, RPL18B, TRF5, SEC21, MRPL10, POP3, HCH1, ERG24, PRM1, CAF120, MET2, BNI1, ALP1, BSC4, PIK1, PDR17, RTC4,
VPS75, ZWF1, NAR1, LAP3, ELA1, ALG9, SPS18, SPS19, NNR1, WHI3, SLZ1, YNL195C, YNL194C, YNL193W, DUG3, YNL190W, SRP1, UBP10, MRPL22, MDG1, FMP41, SKO1, YGP1, NSG2, ALF1,
MPF1, YNL143C, MEP2, YNL140C, THO2, NAM9, YNL134C, TOM22, CPT1, NRK1, TEP1, FAR11, ESBP6, NAF1, NMA111, MLS1, DMA2, YNL115C, DBP2, CYB5, MET4, AVT4, MIC27, RAS2, PHO23,
YNL095C, NST1, SWS2, EOS1, NIS1, APJ1, MKS1, MLF3, MSK1, RNH201, LAT1, FKH2, RPL9B, MTQ1, OCA2, POR1, VAC7, COX5A, COG5, LAP2, BOP3, IDH1, YNL033W, SIW14, SSN8,
EFM6, FAP1, HDA1, YNL019C, PBI2, HEF3, SPO1, IDP3, SIS1, LST8, MRP7, DOM34, ATO2, NRM1, CSE2, YNR014W, ACC1, TIM23, RCF2, ARE2, MRPS12, COQ2, MVD1, PET494, TRM112,
FPK1, YNR064C, YNR068C, BSC5, PDR18, MAN2, COS10, AAD15, BDS1, YOL163W, YOL162W, IMA2, HPF1, ZPS1, GAS4, ALR1, YGK3, MDH2, SMF1, RRI2, MSN1, SKM1, MDY2, SHR5, ZEO1,
INO4, YOL107W, ITR2, IZH4, PKH2, COQ3, HAL9, ATG34, ATG19, IRA2, ATP19, BRX1, DSC2, THP1, MAM3, GPD2, ARG1, AIM39, SPE2, GSH2, PEX15, YOL036W, OPI10, MDM38, LAG2,
YOL024W, IFM1, TAT2, HRD1, HTZ1, ALG6, YSP3, SGT2, SLG1, YOR008C-A, TIR4, TIR2, AUS1, YOR012W, RTS1, ROD1, YOR019W, HSP10, HST3, BUB3, STI1, DFG16, HMS1, AKR2, SHE4,
CYC2, GLO4, CUE5, WHI2, TOM6, RSB1, ETT1, VHS3, SGT1, YNG1, CYT1, MSA1, GYP1, NRT1, YOR072W, UFE1, SKI7, RTS2, BUD21, TGL5, WHI5, LPX1, ECM3, YOR097C, NUP1,
KTR1, CRC1, RAS1, OST2, VAM3, RGS2, GCY1, UBP2, CAT5, ADE2, YOR131C, VPS17, IDH2, RUP1, SFL1, ARP8, MDM32, SMP3, MRPL23, ATG40, SLP1, PNS1, YRR1, DDP1, LCB4,
DCS2, ALE1, HEM15, MPC54, SYC1, DCI1, SER1, GSP2, YOR186W, TUF1, MSB1, SPR1, ULS1, HIS3, DED1, MGM1, STE4, SPR2, AIM41, STE13, RCN2, ODC2, HER1, MCP1, WTM1,
MKK1, MGE1, DFR1, HES1, ESA1, DGA1, TUM1, OSW1, TRE2, CDC31, DSE3, PNT1, HRK1, YOR268C, PAC1, TPO4, HUA2, MPD1, UAF30, MBF1, RAX1, YOR302W, CPA1, MCH5, SLY41,
NOP58, SPS4, FAA1, LDB19, PDR10, ALA1, KRE5, YOR338W, UBC11, YOR342C, YOR343C, TYE7, PYK2, PUT4, MNE1, MEK1, TFB6, MSC6, GDS1, CIR2, HAP5, VTS1, PDE2, PIP2, YOR365C,
SCP1, RPS12, GPB1, NUD1, ALD4, GDH1, YOR376W, ATF1, AMF1, RDR1, FRE3, FRE5, PHR1, YOR387C, FDH1, YOR389W, HSP33, ERR1, PAU21, PAU22, ERR2, HSP32, YPL278C, YPL277C, SAM3,
PBI1, ATP15, MDL2, PLC1, DIP5, FUM1, YPL257W, YAH1, ATG41, YPL247C, HSP82, YAR1, SUI3, VMA11, NSL1, FAS2, USV1, YPL229W, MMT2, GRE1, FMP40, FLC1, PGC1, TPK2, AFT2,
YIG1, CSM4, ETL1, OXR1, RSA1, MF(ALPHA)1, UIP4, RTC6, CTI6, TCO89, CUP9, COX10, DAP1, MEX67, MRX4, REV3, ATG29, SET6, MLH3, SVS1, YPL162C, PEP4, RRD2, PRP46, PXA1,
NOP53, GIP3, ODC1, RDS2, COX11, SPO19, HHO1, NAN1, RNY1, DBP1, IDI1, YPL113C, PEX25, CQD1, SSE1, MSD1, INA17, MGR2, EEB1, SEC62, SSU1, YDC1, BRO1, ATP4, GCR1,
TIM50, ALD6, GRX5, SUR1, LGE1, LEE1, CAM1, SSN3, ISM1, PMA2, SRL4, SVL3, ERG10, SKS1, MET12, RAD1, VTC3, CTF19, IRC15, SWI1, HST2, CIP1, MRPS16, RRP12, NCR1,
AEP3, LSP1, ULA1, HAT1, CIT3, PDH1, AIM45, HAL1, ICL2, REC8, HAA1, SUT2, MRX21, CMR3, YPR014C, YPR015C, MCM4, ATP20, SDD4, EAF3, YME1, CCL1, ATH1, YPR027C, YOP1,
CSR2, NTO1, GLN1, VMA13, TIP41, THP3, ATG11, SMK1, JID1, FCY1, YPR064W, ROX1, TKL1, YPR078C, MRL1, TEF1, MDM36, NVJ2, SYT1, TMH18, YPR099C, MRPL51, SNT309, FHL1, ISR1,
GLD1, ALE2, RGC1, CLB5, CTR1, YLH47, ANT1, SPN1, MEP3, TAZ1, YPR147C, YPR148C, NCE102, SUE1, URN1, MAY24, PIN3, NCA2, TPO3, TDA6, CUR1, GPH1, MRP2, CSA1, DPB2,
SEC23, SMX3, DPM1, GDB1, RPC82, QCR2, AQY1, HPA2, OPT2, YPR195C, YPR196W, SGE1, ARR1, ARR3, YPR203W, COX1, AI2, AI3, AI4, AI5_ALPHA, SNR81, SNR82, SNR83, SNR84, SNR86,
ATP6, COB, BI2, BI3, BI4, OLI1, GDH3, BDH2, BDH1, CNE1, GPB2, ACS1, OAF1, AIM2, GCV3, CLN3, CYC3, YAL037W, FUN19, GIP4, FUN26, LDS1, PSK1, TPD3, SSA1,
EFB1, TFC3, ADE1, CDC15, MST28, YAT1, SWH1, FLO1, YAR064W, YAR068W, PHO11, PAU9, SRO77, PKC1, ECM21, ATP1, BNA4, MRX3, ROX3, TEL1, RPL23A, HOI1, CDC27, SSA3, PRX1,
CMC2, MOH1, RRT1, EDE1, COR1, FUI1, RIB1, PET9, YBL029C-A, YBL029W, RRN10, PEP1, FUS3, ACH1, RRN6, FMT1, SCT1, SLA1, LDB7, PDR3, HTA2, HTB2, ECM15, NTH2, COQ1,
DSF2, GAL7, GAL10, GAL1, CHS3, SCO2, OLA1, ETR1, YBR027C, YBR032W, PDX3, CSG2, SCO1, ATP3, FIG1, FAT1, QDR3, TCM62, GIP1, ZTA1, REB1, REG2, RFS1, YBR053C, PRP6,
MRX18, AKL1, ORC2, CNM1, NRG2, TIP1, TAT1, ALG14, YBR071W, SLM4, TEC1, RFC5, KHA1, TOK1, SRS2, DPB11, SIP4, ARG3, ALY2, TAX4, IML2, PRY1, PRY3, ICS3, NET1,
APQ13, SMC3, JEM1, YJL068C, MPM1, MRPL8, COA3, LAS21, YHC3, ZAP1, LOG1, UBX6, SDH9, GYP6, YJL043W, MHP1, LOH1, IRC18, TAD2, KAR2, YKR104W, YAR009C, YBR182C-A, YBR200W-A, YBR221W-A,
COQ21, YCL019W, TYC1, YCR095W-A, YDR003W-A, YDR034C-D, YBL005W-B, RDN18-2, RDN25-2, YDR098C-B, YDR098C-A, YDR170W-A, YDR210C-C, CSH1, YDR246W-A, YDR261C-C, YDR316W-B, YDR316W-A, YDR365W-B, YDR365W-A, LYS20, YER160C, YER078W-A, YER138C, ITS2-1,
YER137C-A, YFL002W-A, YGR161C-D, YGR027W-B, YGR038C-A, YGL188C-A, SOE1, YGR038C-B, SNR190, YAR010C, TLC1, YGR027W-A, YGR146C-A, YGR161C-C, RUF5-2, YGR204C-A, YHR007C-A, RDN5-6, YHR050W-A, RDN58-2, NBL1, YHR213W-A, YIL134C-A, YIL046W-A, YIR018C-A,
YJR027W, YJR028W, YJL113W, YJR026W, LLP1, YLR157C-B, YLR157C-C, YLR156C-A, RDN37-2, YLR035C-A, TAR1, YLR154C-H, YLR154C-G, YLR157C-A, RRT15, YLR227W-B, YLR227W-A, YLR256W-A, YLR285C-A, SNR189, DPA10, YLR361C-A, YML045W, YML039W, YML040W,
YMR045C, YSF3, GIP2, YMR175W-A, MIN3, CMC4, YMR247W-A, SNR10, YNL284C-A, YNL284C-B, SNR18, DGR1, YOL103W-B, YNR075C-A, YOL164W-A, YOL155W-A, YOL103W-A, MIP6, YOR011W-A, MCO10, YOR032W-A, YOR142W-B, YOR142W-A, YOR192C-A, YOR343W-B,
YOR343W-A, YOR376W-A, YPL257W-A, YPL257W-B, YPR158C-D, COA2, YPL152W-A, YPL119C-A, YPR137C-B, YPR137C-A, SUF1, YPR158C-C, YPR158W-A, YAR035C-A, SNR128, YBR072C-A, YJL077W-B, YJL047C-A, SNR3, SNR30, SNR34, SNR35, SNR37, SNR38, SNR39B,
SNR4, SNR40, SNR41, SNR42, SNR43, SNR46, SNR51, SNR55, SNR57, SNR60, SNR61, SNR63, SNR66, SNR69, SNR70, SNR75, SNR77, SNR78, SNR79, SNR8, SNR9, SUP19, SUP54, YBR012W-B, YDR210C-D,
YDR210W-B, YDR261C-D, YDR261W-B, YGR161W-B, YGR161W-C, YGR174W-A, YHR213W-B, YHR214C-B, YHR214C-C, YHR214C-D, YHR214C-E, YJR029W, YLR159C-A, YLR410W-B, YML045W-A, YMR046C, YMR050C, YMR051C, YNL054W-B, YOR034C-A, YOR192C-B, YOR192C-C, YPR158W-B, YNCB0016W, YNCI0008C,
YNCN0008C, YNCD0020W, YNCE0025C, YNCJ0029W, YNCL0032C, YNCL0009C, YNCB0015W, YNCE0005W, YNCM0009C, YNCE0026W, NAG1, RPM1, YBL100W-A, YBL100W-B, ADF1, YLR157W-D, YLR157W-E, ICR1, PWR1, COX26, WIP1, FMP49, RDN5-1, YCL048W-A, YDL022C-A,
CMI8, DPC13, DPM2, YIL105W-A, YJL077W-A, DPC7, RDN58-1, RUF5-1, RDN5-2, RDN5-3, RDN5-4, RDN5-5, RDN25-1, YHR054C-B, YHR052C-B, YMR008C-A, YJR107C-A

Systematic name: YEL009C
Product: amino acid starvation-responsive transcription factor GCN4
